Regulator: MON1A
Type: protein
Organism: Homo sapiens
Identifier: Q86VX9
Protein name: Vacuolar fusion protein MON1 homolog A

Targets:
- MON1A is a component of MON1-CCZ1 guanyl-nucleotide exchange factor complex, MON1A variant (complex). PMID 33144569
- MON1A is a component of MON1-CCZ1B guanyl-nucleotide exchange factor complex, MON1A variant (complex). PMID 33144569